L-tartrate/succinate antiporter (ttdT, Z4416, UniProt Q8XBK4); also called Tartrate carrier, Tartrate transporter

Organism: Escherichia coli K-12 MG1655
Location: Cell inner membrane; Multi-pass membrane protein
General function: Involved in transporter activity
Specific function: Catalyzes the uptake of tartrate in exchange for intracellular succinate. Essential for anaerobic L-tartrate fermentation

Gene Ontology:
Component: cell part; membrane
Function: transporter activity
Process: cation transport; establishment of localization; ion transport; monovalent inorganic cation transport; sodium ion transport; transmembrane transport; transport

References:
PMID 11258796, PMID 11206551